EC 3.4.21.66: thermitase

Other names: thermophilic Streptomyces serine protease
Class: Hydrolases (EC 3.-.-.-) > Acting on peptide bonds (peptidases) (EC 3.4.-.-) > Serine endopeptidases (EC 3.4.21.-)
Reaction catalysed:
- Hydrolysis of proteins, including collagen
Comments:
- From Thermoactinomyces vulgaris containing a single Cys, near the active site His, and inhibited by p-mercuribenzoate.
- The N-terminal extension of the polypeptide chain relative to subtilisin contributes to calcium-binding and the high thermostability.
- The amino acid composition and properties of the thermostable enzyme from Streptomyces rectus var. proteolyticus are closely similar.
- Belongs to peptidase family S8.
- Formerly EC 3.4.4.16.
Cofactors recorded on its proteins: Ca(2+) (1), Na(+) (1)

Swiss-Prot proteins (1 in 1 organisms):
- Thermoactinomyces vulgaris: P04072
